MIR6809 (Homo sapiens): relations recorded in Comparative Toxicogenomics Database

MIR6809 is affected by decabromodiphenyl ether [PMID 34166751].